Protein: DLC1 (DLC1 Rho GTPase activating protein)
Organism: Homo sapiens
Source: PhosphoSitePlus regulatory sites
Protein type: GAP; GAP, Rac/Rho; Tumor suppressor
UniProt: Q96QB1

Modified sites with a known effect (12):
- S557 phosphorylation: LEEFDVFsPKQDLVP | function: activity, induced; intracellular localization; protein conformation | process: carcinogenesis, inhibited; cell growth, inhibited; cell motility, inhibited | protein binding: talin 1 (induced); tensin 1 iso1 (induced) | note: localize to focal adhesions; activates Rho-GAP activity | PMID 25452387
- S642 phosphorylation: DSFGSLPsPKELSSF | function: activity, induced; intracellular localization; protein conformation | process: carcinogenesis, inhibited; cell growth, inhibited; cell motility, inhibited | protein binding: talin 1 (induced); tensin 1 iso1 (induced) | note: localize to focal adhesions; activates Rho-GAP activity | PMID 25452387
- S735 phosphorylation: MVRKRSVsNSTQTSS | function: molecular association, regulation; intracellular localization; protein conformation; activity, inhibited | process: cell growth, induced | protein binding: RHOA (disrupted); DLC1 (induced) | note: greatly attenuates its RhoGAP and tumor-suppressor functions; becomes monomer;  alters its focal adhesion (FA) localization | PMID 29114068
- T738 phosphorylation: KRSVSNStQTSSSSS | function: activity, induced; molecular association, regulation; phosphorylation | process: cell motility, inhibited | note: Phosphorylation at T738 and S745 is essential for DLC1-PP2A binding and dephosphorylation | PMID 25525271
- S745 phosphorylation: TQTSSSSsQSETSSA | function: activity, induced; molecular association, regulation; phosphorylation | process: cell motility, inhibited | note: Phosphorylation at T738 and S745 is essential for DLC1-PP2A binding and dephosphorylation | PMID 25525271
- S764 phosphorylation: SPVTRTRsLSACNKR | function: molecular association, regulation | process: carcinogenesis, altered; cell motility, altered; cell growth, altered | protein binding: 14-3-3 beta (induced); 14-3-3 theta (induced); 14-3-3 eta (induced) | PMID 32606003
- S766 phosphorylation: VTRTRSLsACNKRVG | function: molecular association, regulation; intracellular localization; protein conformation; activity, inhibited | process: cell growth, induced | protein binding: RHOA (disrupted); DLC1 (induced) | note: greatly attenuates its RhoGAP and tumor-suppressor functions; becomes monomer;  alters its focal adhesion (FA) localization | PMID 29114068
- S859 phosphorylation: RRENSSDsPKELKRR | function: activity, induced; intracellular localization; protein conformation | process: carcinogenesis, inhibited; cell growth, inhibited; cell motility, inhibited | protein binding: talin 1 (induced); tensin 1 iso1 (induced) | note: localize to focal adhesions; activates Rho-GAP activity | PMID 25452387
- S868 phosphorylation: KELKRRNsSSSMSSR | function: molecular association, regulation | protein binding: 14-3-3 theta (induced) | PMID 32606003
- S946 phosphorylation: SVSPCPSsPKQIHLD | function: activity, induced; intracellular localization; protein conformation | process: carcinogenesis, inhibited; cell growth, inhibited; cell motility, inhibited | protein binding: talin 1 (induced); tensin 1 iso1 (induced) | note: localize to focal adhesions; activates Rho-GAP activity | PMID 25452387
- S1004 phosphorylation: RHRLRWHsFQSSHRP | function: molecular association, regulation; intracellular localization; protein conformation; activity, inhibited | process: cell growth, induced | protein binding: RHOA (disrupted); DLC1 (induced) | note: greatly attenuates its RhoGAP and tumor-suppressor functions; becomes monomer;  alters its focal adhesion (FA) localization | PMID 29114068
- S1244 phosphorylation: NTLKRENsSPRVMQR | function: activity, inhibited | process: cell growth, altered | PMID 21087603
